Relations of Homo sapiens FAM222A-AS1 in Comparative Toxicogenomics Database, through Pathway Commons

FAM222A-AS1 is affected by Aflatoxin B2 alpha [PMID 30157460]; benzo[a]pyrene [PMID 27901495, 30157460]; benzo[e]pyrene [PMID 30157460]; birabresib [PMID 35486664]; cisplatin [PMID 27392435]; methapyrilene [PMID 30157460]; valproic acid [PMID 29154799].